Text mining of the figure suggests these Homo sapiens genes: CASP1, CASP4, CASP6, CASP2, CASP7, CASP5, CASP8, CASP12, CASP10, CASP9, CASP3, CASP14

Caption: A hypothetical pathway leading to neuronal degenerationDamaged protein accumulation appears due to aging, mutations in genes and environmental factors. These accumulated materials have an influence on proteasomal function and induce oxidative stress in cells, which influences mitochondrial function leading to a cascade of intracellular events and finally to cell death. The dotted lines represent hypothetical conclusions.
Paper: Protein oxidative modifications in the aging brain: consequence for the onset of neurodegenerative disease. Stefanie Grimm, et al. Free Radic Res. ;45(1):73-88. PMC3675897, F1
Pathway figure: Hypothetical pathway leading to neuronal degenerationDamaged protein accumulation appears due to aging, mutations in genes and environmental factors
